Relations of Homo sapiens MYL6 in Comparative Toxicogenomics Database, through Pathway Commons
This database curates links between chemicals and genes. Its gene-to-gene pairs are inferred by rule, often only because both genes are linked to the same chemical, so the cited papers may not show a direct effect.

MYL6 has its expression controlled by ESR1 [PMID 20884965]; FGF2 [PMID 37664457].
MYL6 has its state changed by ABCB1 [PMID 25728017, 28903495]; ALAD [PMID 16341691, 19515364, 20510440, 28903495, 30025905, 30081045]; ALDH2 [PMID 28212632, 28903495]; AQP7 [PMID 11972053, 32406909]; AQP9 [PMID 11972053, 19341753, 32406909]; AS3MT [PMID 28537708, 32406909]; BACH1 [PMID 28903495, 36096218]; CTSL [PMID 23968587, 32406909]; GCLM [PMID 25728017, 28903495]; GSTO1 [PMID 16930657, 32406909]; GSTT1 [PMID 25728017, 28903495]; HECTD4 [PMID 28212632, 28903495]; MT2A [PMID 22005883, 28903495]; MYL2 [PMID 28212632, 28903495]; OGA; PNP [PMID 12928150, 19248796, 32406909]; SLC11A2 [PMID 25483413, 28903495]; SLC4A7 [PMID 17687451, 28903495]; SLCO1B1 [PMID 16479312, 32406909]; STIM1 [PMID 1309948, 1930128, 2457808, 2844759, 5961668, 6218823 and 53 more]; TRPC1 [PMID 1309948, 1930128, 2457808, 2844759, 5961668, 6218823 and 53 more]; VDR [PMID 19515364, 20692022, 23433214, 28903495].
MYL6 is affected by 17beta-estradiol [PMID 11179685, 23019147]; 2,2',4,4'-Tetrabromodiphenyl ether [PMID 19095052]; 2,3,7,8-tetrachlorodibenzodioxine [PMID 11179685]; 3,3'-diindolylmethane [PMID 11179685]; Bisphenol B [PMID 34186270]; FR900359 [PMID 37730182]; Nicotine [PMID 16949557]; Selenium [PMID 19244175]; Vitamin E [PMID 19244175]; acrolein [PMID 32699268]; all-trans-retinoic acid [PMID 17218384, 23724009, 33167477]; alpha-pinene [PMID 32699268]; arsenite(3-) [PMID 32406909]; benzo[a]pyrene [PMID 18495319]; benzo[a]pyrene diol epoxide I [PMID 20416286]; bisphenol A [PMID 29275510, 30903817, 31601247, 32981897, 33221593, 34186270 and 2 more]; bisphenol F [PMID 34186270]; cadmium dichloride [PMID 18560533]; chloropicrin [PMID 26352163]; cisplatin [PMID 27392435, 27594783]; clothianidin [PMID 31626844]; crocidolite asbestos [PMID 29553831]; cyclosporin A [PMID 25562108]; dibenzo[a,l]pyrene [PMID 18495319]; dicrotophos [PMID 28302478].
MYL6 is affected by diuron [PMID 35967413]; doxorubicin [PMID 29385562, 29803840]; enzyme inhibitor [PMID 23301498]; fulvestrant [PMID 31601247]; genistein [PMID 20884965]; isobutanol [PMID 29432896]; ivermectin [PMID 32959892]; lead(0) [PMID 28903495]; lead(II) chloride [PMID 24419708]; menadione [PMID 20044591]; methylarsonous acid [PMID 20886546]; ozone [PMID 32699268]; phenethyl isothiocyanate; phenobarbital [PMID 19159669]; ribonucleotide; sunitinib [PMID 31533062]; volatile organic compound [PMID 32699268].
MYL6 is in a complex with G3BP1.